(4Z,7Z,10Z,13Z,16Z,19Z)-docosahexaenoate + AH2 + O2 = 17R-hydroxy-(4Z,7Z,10Z,13Z,15E,19Z)-docosahexaenoate + A + H2O
Rhea reaction RHEA:48816

Left side:
- (4Z,7Z,10Z,13Z,16Z,19Z)-docosahexaenoate: CHEBI:77016; formula C22H31O2, charge -1; SMILES CC/C=C\C/C=C\C/C=C\C/C=C\C/C=C\C/C=C\CCC(=O)[O-]
- AH2 [hydrogen donor]: CHEBI:17499; formula H2R, charge 0; SMILES [H]*[H]
- O2 [dioxygen]: CHEBI:15379; formula O2, charge 0; SMILES O=O
Right side:
- 17R-hydroxy-(4Z,7Z,10Z,13Z,15E,19Z)-docosahexaenoate [17(R)-HDoHE(1−)]: CHEBI:90814; formula C22H31O3, charge -1; SMILES CC/C=C\C[C@@H](O)/C=C/C=C\C/C=C\C/C=C\C/C=C\CCC(=O)[O-]
- A [hydrogen acceptor]: CHEBI:13193; formula R, charge 0; SMILES *
- H2O [water]: CHEBI:15377; formula H2O, charge 0; SMILES O
Reaction SMILES (left to right): CC/C=C\C/C=C\C/C=C\C/C=C\C/C=C\C/C=C\CCC(=O)[O-].[H]*[H].O=O>>CC/C=C\C[C@@H](O)/C=C/C=C\C/C=C\C/C=C\C/C=C\CCC(=O)[O-].*.[H]O[H]
Status: approved, chemically balanced.

Enzymes curated in Swiss-Prot (9 proteins, 9 organisms):
- Homo sapiens (Human): PTGS2, Prostaglandin G/H synthase 2 (P35354; physiological direction left-to-right; experimental; PMID:12391014)
- Bos taurus (Bovine): PTGS2, Prostaglandin G/H synthase 2 (O62698; physiological direction left-to-right; by similarity)
- Cavia porcellus (Guinea pig): PTGS2, Prostaglandin G/H synthase 2 (P70682; physiological direction left-to-right; by similarity)
- Equus caballus (Horse): PTGS2, Prostaglandin G/H synthase 2 (O19183; physiological direction left-to-right; by similarity)
- Mus musculus (Mouse): Ptgs2, Prostaglandin G/H synthase 2 (Q05769; physiological direction left-to-right; by similarity)
- Neogale vison (American mink) (Mustela vison): PTGS2, Prostaglandin G/H synthase 2 (O62725; physiological direction left-to-right; by similarity)
- Oryctolagus cuniculus (Rabbit): PTGS2, Prostaglandin G/H synthase 2 (O02768; physiological direction left-to-right; by similarity)
- Ovis aries (Sheep): PTGS2, Prostaglandin G/H synthase 2 (P79208; physiological direction left-to-right; by similarity)
- Rattus norvegicus (Rat): Ptgs2, Prostaglandin G/H synthase 2 (P35355; physiological direction left-to-right; by similarity)

Literature: PMID:12391014
